Regulator: FADS6
Type: protein
Organism: Homo sapiens
Identifier: Q8N9I5
Protein name: Fatty acid desaturase 6

Targets:
- FADS6 up-regulates the quantity of arachidonoyl-CoA (small molecule) by chemical modification. PMID 15189125
- FADS6 down-regulates the quantity of long-chain fatty acyl-CoA(4-) (small molecule) by chemical modification. PMID 15189125